Target: serine/threonine kinase 16
Class: enzyme
Family: NAK family
Genes: human STK16; mouse Stk16; rat Stk16

Ligands:
- STK16-IN-1 (inhibitor, inhibition, selective; pIC50 6.5; human; PMID 27082499)
- compound 13 [PMID: 34333981] (inhibitor, inhibition; pIC50 7.1; human; PMID 34333981)
- compound 27 [PMID: 21123062] (inhibitor, inhibition; human; PMID 21123062)
- compound 6 [PMID: 34333981] (inhibitor, inhibition; pIC50 7.1; human; PMID 34333981)